3 reactions in ModelSEED biochemistry, ordered through shared intermediates.

1. RXN-11113.c (rxn21406): ATP + H+ + SALC <=> PPi + salicylate-adenylate
2. yersiniabactin synthase (rxn21403): NADPH + 3 S-Adenosyl-L-methionine + 8 H+ + Malonyl-CoA + 3 L-Cysteine + salicylate-adenylate => 8 H2O + NADP + CoA + AMP + 3 S-Adenosyl-homocysteine + Yersiniabactin
3. unnamed reaction (rxn44229): 6 NADPH + 3 S-Adenosyl-L-methionine + 3 H+ + Malonyl-CoA + 3 L-Cysteine + salicylate-adenylate => 8 H2O + 6 NADP + CoA + AMP + Yersiniabactin

The MetaCyc pathway above is yersiniabactin biosynthesis.
Classes: Siderophore Biosynthesis; Secondary Metabolite Biosynthesis